Organism: Escherichia coli K-12 MG1655
EC: 2.7.1.58
General function: Carbohydrate transport and metabolism
Specific function: ATP + 2-dehydro-3-deoxy-D-galactonate = ADP + 2-dehydro-3-deoxy-D-galactonate 6-phosphate

## Reactions
2-dehydro-3-deoxy-D-galactonate + Adenosine triphosphate + 2-Dehydro-3-deoxy-D-galactonate => Adenosine diphosphate + Hydrogen ion + 2-dehydro-3-deoxy-D-galactonate 6-phosphate + ADP + 2-Dehydro-3-deoxy-D-galactonate 6-phosphate

## Metabolites
2-Dehydro-3-deoxy-D-galactonate; 2-Dehydro-3-deoxy-D-galactonate 6-phosphate; 2-Dehydro-3-deoxy-D-galactonate-6-phosphate; Adenosine triphosphate; ADP; Hydrogen ion

## References
PMID 9278503, PMID 7686882, PMID 16738553

Protein: 2-dehydro-3-deoxygalactonokinase (dgoK, b3693, UniProt P31459); also called 2-keto-3-deoxy-galactonokinase, 2-oxo-3-deoxygalactonate kinase